# RBBP9
Organism: Homo sapiens
Identifier: O75884
Protein name: Serine hydrolase RBBP9

Regulation collected from pathway and interaction resources:
1. Signalling regulators without a cited paper, each activates RBBP9: CDK4, RPS6KA2 [Wang]
2. Binding partners, no direction known: RB1 [ELM, HPRD, LMPID, Lit-BM-17, SPIKE; PMID 19004028, 9697699, 21689726, 16189514]; RBL1 [HPRD, SPIKE; PMID 9697699, 16189514]

Intercellular roles and location: intracellular, receptor